Organism: Rhizobium rhizogenes (strain K84 / ATCC BAA-868) (Agrobacterium radiobacter)

Sub-pathway: sn-glycerol 3-phosphate from glycerol
Step 1 of 1: Glycerol kinase, gene glpK (Arad_3310), UniProt B9J7X6, EC 2.7.1.30
  glycerol + ATP = sn-glycerol 3-phosphate + ADP + H(+) [RHEA:21644]
  Regulation: Inhibited by fructose 1,6-bisphosphate (FBP).
  Function: Key enzyme in the regulation of glycerol uptake and metabolism. Catalyzes the phosphorylation of glycerol to yield sn-glycerol 3-phosphate.
  Evidence for the pathway: by sequence model

Pathway: glycerol degradation via glycerol kinase pathway (polyol metabolism) in Rhizobium rhizogenes (strain K84 / ATCC BAA-868) (Agrobacterium radiobacter).
